Relations of Homo sapiens ACADS in Comparative Toxicogenomics Database, through Pathway Commons

ACADS is affected by 1,1-Bis(4-hydroxyphenyl)ethane [PMID 32763284]; 2,2',5,5'-tetrachlorobiphenyl [PMID 21703328]; 4,4'-sulfonyldiphenol [PMID 34186270]; Aflatoxin B2 alpha [PMID 30157460]; Arsenic [PMID 25304211]; Bisphenol B [PMID 34186270]; DDE [PMID 28397872]; GW 4064 [PMID 30611723]; GW 7647 [PMID 30611723]; Gold [PMID 28433809]; Selenium [PMID 19244175]; Vitamin E [PMID 19244175]; Zinc deficiency [PMID 15226459]; aflatoxin B1 [PMID 27153756]; atrazine [PMID 22378314, 31315571]; benzo[a]pyrene [PMID 27901495, 30157460]; beta-hexachlorocyclohexane [PMID 28397872]; bisphenol A [PMID 31601247, 32763284, 34186270, 37567409]; bisphenol F [PMID 34186270]; cadmium atom [PMID 35301059]; copper(II) sulfate [PMID 19549813]; farnesol [PMID 30611723]; fulvestrant [PMID 31601247]; oleic acid [PMID 30611723]; paracetamol [PMID 29067470].
ACADS is affected by perfluorooctane-1-sulfonic acid [PMID 27153767, 37528559]; poly(ethylene imine) [PMID 28433809]; silicon dioxide [PMID 25895662]; sunitinib [PMID 31533062]; urethane [PMID 28818685]; zinc sulfate [PMID 15226459].